A biosynthetic gene cluster
Organism: Burkholderia sp. B8(2020) (NCBI taxon 2713619)
Biosynthetic class: NRPS, Type I (release by macrolactonization); PKS, Trans-AT type I
Locus: MN734804.1, positions 20001-86009. Evidence linking the locus to the compound: Knock-out studies
Annotation: completeness complete, quality questionable.

Genes, in cluster order
- necA (QIE07359.1; 1345 aa, - strand): dimodular nonribosomal peptide synthase NecA. predicted role: biosynthetic; domain order Condensation_Starter - AMP-binding - PCP - Thioesterase
- QIE07360.1 (110 aa, + strand): hypothetical protein
- necB (QIE07361.1; 631 aa, + strand): polyketide synthase NecB. predicted role: biosynthetic; domain order PKS_AT - PKS_AT; EC 2.3.1.39
- necC (QIE07362.1; 1859 aa, + strand): polyketide synthase NecC. predicted role: biosynthetic; domain order AMP-binding - PP-binding - PKS_KS(Trans-AT-KS) - PKS_DHt
- necD (QIE07363.1; 1311 aa, + strand): polyketide synthase NecD. predicted role: biosynthetic; domain order PP-binding - PKS_KS(Trans-AT-KS) - Trans-AT_docking; EC 2.3.1.-
- necE (QIE07364.1; 2828 aa, + strand): polyketide synthase NecE. predicted role: biosynthetic; domain order ACP_beta - PKS_KS(Trans-AT-KS) - Trans-AT_docking - PKS_DH2 - PKS_KR - PKS_PP - Condensation_LCL - AMP-binding - PCP
- necF (QIE07365.1; 6300 aa, + strand): polyketide synthase NecF. predicted role: biosynthetic; domain order PKS_KS(Trans-AT-KS) - Trans-AT_docking - PKS_DH2 - PKS_KR - ACP - PKS_PP - PKS_KS(Trans-AT-KS) - Trans-AT_docking - PKS_KR - PP-binding - PKS_KS(Trans-AT-KS) - Trans-AT_docking - PKS_DH2 - PKS_KR - PP-binding - PKS_KS(Trans-AT-KS) - Trans-AT_docking - PKS_KR - ACP - PKS_KS(Trans-AT-KS)
- necG (QIE07366.1; 2459 aa, + strand): polyketide synthase NecG. predicted role: biosynthetic; domain order PKS_DH2 - ACP - PKS_DH2 - PKS_KS(Trans-AT-KS) - Trans-AT_docking - PKS_KR - PP-binding - PKS_KS(Trans-AT-KS)
- necH (QIE07367.1; 3915 aa, + strand): polyketide synthase NecH. predicted role: biosynthetic; domain order PKS_DH2 - ACP - PKS_DH2 - PKS_KS(Trans-AT-KS) - Trans-AT_docking - PKS_PP - PKS_KS(Trans-AT-KS) - PKS_DHt - PKS_KR - PP-binding - PKS_KS(Hybrid-KS) - PP-binding - Thioesterase
- necI (QIE07368.1; 466 aa, + strand): epi-isozizaene 5-monooxygenase/(E)-beta-farnesene synthase. predicted role: biosynthetic, additional; domains p450; EC 1.14.13.106
- necJ (QIE07369.1; 256 aa, + strand): 4'-phosphopantetheinyl transferase superfamily protein. predicted role: biosynthetic, additional; domain order ACPS; EC 2.7.8.-

Assembly line
Module 1 on necA (NRPS type1): condensation (Starter) - adenylation selecting lysine [Structure-based inference [PMID 32040253]]
Module 2 on necC (NRPS type1): adenylation selecting glycine [Structure-based inference [PMID 32040253]]
Module 3 on necC (PKS trans at): ketosynthase - oxidase
Module 4 on necD (PKS trans at): ketosynthase - dehydratase - methyltransferase - ACP
Module 5 on necE (PKS trans at): ketosynthase - dehydratase - ketoreductase (stereochemistry A) - ACP - ACP
Module 6 on necE (NRPS type1): condensation (LCL) - adenylation selecting glycine [Structure-based inference [PMID 32040253]]
Module 7 on necF (PKS trans at): ketosynthase - dehydratase - ketoreductase (stereochemistry B) - ACP - ACP
Module 8 on necF (PKS trans at): ketosynthase - ketoreductase (stereochemistry A) - ACP
Module 9 on necF (PKS trans at): ketosynthase - dehydratase - ketoreductase (stereochemistry B) - ACP
Module 10 on necF (PKS trans at): ketosynthase - ketoreductase (stereochemistry A) - ACP
Module 11 on necF, necG (PKS trans at): ketosynthase - dehydratase - dehydratase - ACP
Module 12 on necG (PKS trans at): ketosynthase - ketoreductase (stereochemistry A) - ACP
Module 13 on necG, necH (PKS trans at): ketosynthase - dehydratase - dehydratase - ACP
Module 14 on necH (PKS trans at): ketosynthase - ACP
Module 15 on necH (PKS trans at): ketosynthase - ketoreductase (stereochemistry B) - ACP
Module 16 on necH (PKS trans at): ketosynthase - dehydratase - thioesterase - ACP

References: PMID 32040253, doi:10.1002/anie.201916007

This cluster makes necroxime A, necroxime B, necroxime C, necroxime D (MIBiG BGC0002050).

Compounds
- necroxime A: C33H44N4O11, 672.3007 Da; SMILES CON=CC=CC(=O)NC=CC[C@H]1C[C@@H](OC(=O)[C@H](CCCCN)NC(=O)C[C@@H](C)O)[C@H]2O[C@H]2[C@@H](O)C=CC2=C(C(=O)O1)C(O)=CC=C2; bioactivity: cytotoxic at 1.93 micromolar, antifungal at 0.25 mg/mL; structure evidence: NMR [doi:10.1002/anie.201916007]; database ids npatlas:NPA031543
- necroxime B: SMILES CCCC(=O)N[C@@H](CCCCN)C(=O)O[C@@H]1C[C@H](CC=CNC(=O)C=CC=NOC)OC(=O)C2=C(C=C[C@H](O)[C@@H]3O[C@@H]31)C=CC=C2O; structure evidence: NMR [doi:10.1002/anie.201916007]; database ids npatlas:NPA031544
- necroxime C: SMILES CON=C/C=C/C(=O)NC=CC[C@H]1C[C@@H](O)[C@H]2O[C@H]2[C@@H](O)C=CC2=C(C(=O)O1)C(O)=CC=C2; bioactivity: cytotoxic at 0.87 micromolar; structure evidence: NMR [doi:10.1002/anie.201916007]; database ids npatlas:NPA031545
- necroxime D: SMILES CON=C/C=C\C(=O)NC=CC[C@H]1C[C@@H](O)[C@H]2O[C@H]2[C@@H](O)C=CC2=C(C(=O)O1)C(O)=CC=C2; bioactivity: cytotoxic at 1.09 micromolar; structure evidence: NMR [doi:10.1002/anie.201916007]; database ids npatlas:NPA031546